MNXR152436: UDP-glucose:flavonol-3-O-glucoside 2''-O-beta-D-glucosyltransferase

Reaction: UDP + kaempferol 3-O-beta-D-glucosyl-(1->2)-beta-D-glucoside = UDP-alpha-D-glucose + kaempferol 3-O-beta-D-glucoside
Mass and charge balanced.
Compounds:
- UDP (MNXM1102128; chebi:58223), C9H11N2O12P2, charge -3, SMILES O=C1C=CN([C@@H]2O[C@H](COP(=O)([O-])OP(=O)([O-])[O-])[C@@H](O)[C@H]2O)C(=O)N1
- kaempferol 3-O-beta-D-glucosyl-(1->2)-beta-D-glucoside (MNXM730873; chebi:31743), C27H30O16, charge 0, SMILES O=C1C(O[C@@H]2O[C@H](CO)[C@@H](O)[C@H](O)[C@H]2O[C@@H]2O[C@H](CO)[C@@H](O)[C@H](O)[C@H]2O)=C(C2=CC=C(O)C=C2)OC2=C1C(O)=CC(O)=C2
- UDP-alpha-D-glucose (MNXM1364019; chebi:58885), C15H22N2O17P2, charge -2, SMILES O=C1C=CN([C@@H]2O[C@H](COP(=O)([O-])OP(=O)([O-])O[C@H]3O[C@H](CO)[C@@H](O)[C@H](O)[C@H]3O)[C@@H](O)[C@H]2O)C(=O)N1
- kaempferol 3-O-beta-D-glucoside (MNXM1371610; chebi:169942), C21H19O11, charge -1, SMILES O=C1C(O[C@@H]2O[C@H](CO)[C@@H](O)[C@H](O)[C@H]2O)=C(C2=CC=C(O)C=C2)OC2=C1C(O)=CC([O-])=C2
EC numbers: 2.4.1.239 (flavonol-3-O-glucoside glucosyltransferase)

The same reaction in each source database:
- KEGG R06804 (UDP-glucose:flavonol-3-O-glucoside 2''-O-beta-D-glucosyltransferase): Kaempferol 3-O-glucoside + UDP-glucose <=> Kaempferol 3-O-beta-D-glucosyl-(1->2)-beta-D-glucoside + UDP
- MetaCyc RXN-8289: UDP-alpha-D-glucose + kaempferol 3-O-beta-D-glucoside => H+ + kaempferol 3-O-beta-D-glucosyl-(1->2)-beta-D-glucoside + UDP
- ModelSEED rxn04619 (UDP-glucose:flavonol-3-O-glucoside 2''-O-beta-D-glucosyltransferase; R06804): UDP-glucose + Kaempferol 3-O-glucoside = UDP + Sophoraflavonoloside
- ModelSEED rxn24755 (RXN-8289.c): Kaempferol 3-O-glucoside + UDP-GLUCOSE = UDP + kaempferol 3-O-beta-D-glucosyl-(1->2)-glucoside
- ModelSEED rxn37351 (RXN-8289.c.metaexp.CPD-12575): UDP-glucose + Kaempferol 3-O-glucoside = UDP + kaempferol 3-O-beta-D-glucosyl-(1->2)-glucoside
